MNXR163627: [LarE]-S-[5-carboxy-1-(5-O-phosphono-beta-D-ribofuranosyl)pyridin-1-ium-3-carbonyl]-L-cysteine pyridin-1-ium-3-carboxylate-5-thiocarboxylate-mononucleotide-lyase (ATP-consuming)

Reaction: [Protein]-dehydroalanine (MNXM1089633) + diphosphate (MNXM11) + H(+) (MNXM1) + AMP (MNXM728294) + pyridinium-3-carboxylate-5-thiocarboxylate mononucleotide (MNXM745495) = ATP (MNXM3) + [Protein]-L-cysteine (MNXM73306) + pyridinium-3,5-dicarboxylate mononucleotide (MNXM745224)
Mass and charge balanced.
Compounds:
- [Protein]-dehydroalanine (MNXM1089633; keggC:C21861), C4H4N2O2*2, charge 0, SMILES [*]NC(=O)C(=C)NC([*])=O
- diphosphate (MNXM11; chebi:33019), HO7P2, charge -3, SMILES [H]OP(=O)([O-])OP(=O)([O-])[O-]
- H(+) (MNXM1; mnx:PROTON), H, charge 1, SMILES [H+]
- AMP (MNXM728294; chebi:456215), C10H12N5O7P, charge -2, SMILES NC1=NC=NC2=C1N=CN2[C@@H]1O[C@H](COP(=O)([O-])[O-])[C@@H](O)[C@H]1O
- pyridinium-3-carboxylate-5-thiocarboxylate mononucleotide (MNXM745495; chebi:138330), C12H11NO10PS, charge -3, SMILES O=C([O-])C1=C[N+]([C@@H]2O[C@H](COP(=O)([O-])[O-])[C@@H](O)[C@H]2O)=CC(C(=O)[S-])=C1
- ATP (MNXM3; chebi:30616), C10H12N5O13P3, charge -4, SMILES NC1=NC=NC2=C1N=CN2[C@@H]1O[C@H](COP(=O)([O-])OP(=O)([O-])OP(=O)([O-])[O-])[C@@H](O)[C@H]1O
- [Protein]-L-cysteine (MNXM73306; keggC:C02743), C4H6N2O2S*2, charge 0, SMILES [*]NC(=O)[C@H](CS)NC([*])=O
- pyridinium-3,5-dicarboxylate mononucleotide (MNXM745224; chebi:137353), C12H11NO11P, charge -3, SMILES O=C([O-])C1=CC(C(=O)[O-])=C[N+]([C@@H]2O[C@H](COP(=O)([O-])[O-])[C@@H](O)[C@H]2O)=C1
EC numbers: 4.4.1.37 (intrinsic cysteine-dependent pyridinium-3,5-bisthiocarboxylic acid mononucleotide synthase)

The same reaction in each source database:
- KEGG R12062 ([LarE]-S-[5-carboxy-1-(5-O-phosphono-beta-D-ribofuranosyl)pyridin-1-ium-3-carbonyl]-L-cysteine pyridin-1-ium-3-carboxylate-5-thiocarboxylate-mononucleotide-lyase (ATP-consuming)): [Protein]-L-cysteine + Pyridinium-3,5-biscarboxylic acid mononucleotide + ATP <=> [Protein]-dehydroalanine + Pyridinium-3-carboxy-5-thiocarboxylic acid mononucleotide + AMP + Diphosphate
